Protein lipoylation via exogenous pathway in Salmonella heidelberg (strain SL476)

Class: Protein modification

Sub-pathway: protein N(6)-(lipoyl)lysine from lipoate
Step 1 of 2: Lipoate-protein ligase A, gene lplA (SeHA_C4985), UniProt B4TH09, EC 6.3.1.20
  L-lysyl-[lipoyl-carrier protein] + (R)-lipoate + ATP = N(6)-[(R)-lipoyl]-L-lysyl-[lipoyl-carrier protein] + AMP + diphosphate + H(+) [RHEA:49288]
  Location: Cytoplasm
  Function: Catalyzes both the ATP-dependent activation of exogenously supplied lipoate to lipoyl-AMP and the transfer of the activated lipoyl onto the lipoyl domains of lipoate-dependent enzymes.
  Evidence for the pathway: by sequence model
Step 2 of 2: Lipoate-protein ligase A, gene lplA (SeHA_C4985), UniProt B4TH09, EC 6.3.1.20
  L-lysyl-[lipoyl-carrier protein] + (R)-lipoate + ATP = N(6)-[(R)-lipoyl]-L-lysyl-[lipoyl-carrier protein] + AMP + diphosphate + H(+) [RHEA:49288]
  Location: Cytoplasm
  Evidence for the pathway: by sequence model
